Category: TALE class homeoboxes and pseudogenes
Organism: Homo sapiens
Source: HGNC, mainclass

Members (22):
IRX1, IRX2, IRX3, IRX4, IRX5, IRX6, MEIS1, MEIS2, MEIS3, MEIS3P1, MEIS3P2, MKX, PBX1, PBX2, PBX3, PBX4, PKNOX1, PKNOX2, TGIF1, TGIF2, TGIF2LX, TGIF2LY